Naturally derived indole alkaloids targeting regulated cell death (RCD) for cancer therapy: from molecular mechanisms to potential therapeutic targets
Naturally derived indole alkaloids targeting regulated cell death (RCD) for cancer therapy: from molecular mechanisms to potential therapeutic targets. Rui Qin, et al. J Hematol Oncol. 2022;15:133. PMC9471064, F4

Core apoptosis signaling pathway in cancer. Apoptosis is activated by two pathways, the extrinsic and intrinsic pathways. The extrinsic pathway is triggered by death receptors such as TNFR1, Fas, and death receptor (DR) 4/5 by their related ligands TNF-α, Fas ligand (FasL), and TNF-related apoptosis-inducing ligand (TRAIL). Ligand binding to these receptors leads to the recruitment of FADD and TRADD, and then forms a complex called death-inducing signaling complex (DISC), which in turn results in the cleavage of procaspase-8 and sends a signal to activate caspase-8, thus activating caspase-3, and ultimately leads to apoptosis. The intrinsic pathway is stimulated by cellular stress, leading to p53 and BH3 only proteins activation, which in turn induces Bak/Bax oligomerization and permeabilization of the mitochondria, and ultimately promotes the release of cytochrome C (Cyt-C). Cyt-C forms a complex with apoptotic protease activating factor 1 (Apaf-1) and procaspase-9 and then activates caspase-9. Caspase-9 triggers the caspase-3 activation and induces apoptotic cell death. Besides, the inhibitor of apoptosis protein (IAP) family negatively regulates caspase activation and can be inhibited by second mitochondria-derived activator of caspase (SMAC)/direct IAP-binding protein with low pI (DIABLO), Omi, and apoptosis-related protein in the TGF-β signaling pathway (ARTS). Under certain conditions, cross talk from the extrinsic pathway via caspase-8-mediated truncation of Bid to t-Bid can also cause mitochondrial permeabilization. Additionally, the mitogen-activated protein kinase (MAPK) and nuclear factor kappa-B (NF-κB) pathways also play essential roles in regulating apoptotic cell death

Automatic matches of the figure's words to Homo sapiens gene names (unchecked): TRADD, TRAF2, FADD, FAS, BID, XIAP, BAX
